Snf1 pathway and its components
Network reconstruction and validation of the Snf1/AMPK pathway in baker’s yeast based on a comprehensive literature review. Timo Lubitz, et al. NPJ Syst Biol Appl. 2015;1:15007. PMC5516868, F1

The Snf1 pathway and its components. The reaction graph depicts the pathway components of the NR1 network, and the different reactions they take part in (excluding the nuclear import and export reactions, and the nuclear pore complex mediating them). The SNF1 complex is regulated by kinases, phosphatases and other modifiers shown at the top. The transcriptional regulation is shown at the bottom. The coloured circles represent components and coloured edges represent different classes of reactions. The information in the reaction graph is only topological, and the edges cannot be interpreted in terms of information flow. However, most of them do carry information, as shown in the regulatory graph ().

Candidate Homo sapiens genes, from OCR of the figure and alias matching: TPK1, SIX5, GAL, C2, HSF1, NRG1, NRG2
